Organism: Idiomarina loihiensis (strain ATCC BAA-735 / DSM 15497 / L2-TR)

Sub-pathway: lipid IV(A) from (3R)-3-hydroxytetradecanoyl-[acyl-carrier-protein] and UDP-N-acetyl-alpha-D-glucosamine
Step 2 of 6: UDP-3-O-acyl-N-acetylglucosamine deacetylase, gene lpxC (IL0442), UniProt Q5R0M7, EC 3.5.1.108
  a UDP-3-O-[(3R)-3-hydroxyacyl]-N-acetyl-alpha-D-glucosamine + H2O = a UDP-3-O-[(3R)-3-hydroxyacyl]-alpha-D-glucosamine + acetate [RHEA:67816]
  Cofactors: Zn(2+)
  Function: Catalyzes the hydrolysis of UDP-3-O-myristoyl-N-acetylglucosamine to form UDP-3-O-myristoylglucosamine and acetate, the committed step in lipid A biosynthesis.
  Evidence for the pathway: by sequence model
Step 6 of 6: Tetraacyldisaccharide 4'-kinase, gene lpxK (IL1512), UniProt Q5QU37, EC 2.7.1.130
  a lipid A disaccharide + ATP = a lipid IVA + ADP + H(+) [RHEA:67840]
  Function: Transfers the gamma-phosphate of ATP to the 4'-position of a tetraacyldisaccharide 1-phosphate intermediate (termed DS-1-P) to form tetraacyldisaccharide 1,4'-bis-phosphate (lipid IVA).
  Evidence for the pathway: by sequence model

Pathway: lipid IV(A) biosynthesis (glycolipid biosynthesis) in Idiomarina loihiensis (strain ATCC BAA-735 / DSM 15497 / L2-TR).
